Organism: Homo sapiens

Regulation collected from pathway and interaction resources:
- MAP2K5 (Dual specificity mitogen-activated protein kinase kinase 5) acts on [this gene product] [Cui2007, HINT, HPRD, InnateDB, IntAct, Lit-BM-17, NetPath, PhosphoPoint, SPIKE; PMID 10593883, 11073940, 12813044, 14743216, 16861740, 24975362, 32707033, 33961781, 17985933, 25241761, 19903815, 16189514]
- [this gene product] ([this gene product]) activates [this gene product] [CancerCellMap, HINT, HPRD, HPRD-phos, InnateDB, NetPath, PhosphoSite, SIGNOR, iPTMnet; PMID 10593883, 14743216, 15001576, 16407301, 11343802, 15572679, 14636585, 14661019, 19843958]
- SGK1 (Serine/threonine-protein kinase Sgk1) inhibits [this gene product] [HPRD, InnateDB, PhosphoPoint, PhosphoSite, SIGNOR, dbPTM, iPTMnet, phosphoELM; PMID 12761204, 12392720, 12761205, 18220336, 18691976, 19369195, 19690332]
- IKBKB (Inhibitor of nuclear factor kappa-B kinase subunit beta) acts on [this gene product] [HPRD, InnateDB, NetPath, PhosphoPoint, SPIKE; PMID 11429546, 15572679, 14636585, 14743216, 17145710]
- MAP3K2 (Mitogen-activated protein kinase kinase kinase 2) acts on [this gene product] [HINT, NetPath, PhosphoPoint, SPIKE; PMID 14743216, 24975362, 26496610, 14636585, 17145710]
- TRAF7 (E3 ubiquitin-protein ligase TRAF7) activates [this gene product] [BioGRID, HINT, HPRD, IntAct, NetPath, SIGNOR, SPIKE; PMID 37043537, 14743216, 15001576, 32707033, 17145710]
- CHUK (Inhibitor of nuclear factor kappa-B kinase subunit alpha) acts on [this gene product] [Lit-BM-17, NetPath, PhosphoPoint, SPIKE; PMID 14743216, 25241761, 14636585, 17145710]
- PRKACA (cAMP-dependent protein kinase catalytic subunit alpha) acts on [this gene product] [HPRD, HPRD-phos, PhosphoPoint, PhosphoSite, iPTMnet, phosphoELM; PMID 12392720, 18691976, 19651622, 12761204]
- SPAG9 (C-Jun-amino-terminal kinase-interacting protein 4) activates [this gene product] [HPRD, SPIKE, SignaLink3; PMID 12391307, 16189514, 23331499]
- BRCA1 (Breast cancer type 1 susceptibility protein) activates [this gene product] [HPRD, Lit-BM-17, SPIKE, Wang; PMID 15205325, 16713569]
- MYLK2 (Myosin light chain kinase 2, skeletal/cardiac muscle) acts on [this gene product] [PhosphoPoint, SPIKE; PMID 14743216, 17145710]
- PRKDC (DNA-dependent protein kinase catalytic subunit) acts on [this gene product] [PhosphoPoint, SPIKE; PMID 14743216, 17145710]
- SGK2 (Serine/threonine-protein kinase Sgk2) acts on [this gene product] [HPRD, PhosphoPoint, PhosphoSite, phosphoELM; PMID 12392720, 12761204]
- SGK3 (Serine/threonine-protein kinase Sgk3) acts on [this gene product] [HPRD, PhosphoPoint, PhosphoSite, phosphoELM; PMID 12392720, 12761204]
- ATM (Serine-protein kinase ATM) acts on [this gene product] [SPIKE; PMID 17525332]
- GAB1 (GRB2-associated-binding protein 1) inhibits [this gene product] [CancerCellMap, Cui2007, HPRD, NetPath, Wang; PMID 12065326]
- MARK2 (Serine/threonine-protein kinase MARK2) acts on [this gene product] [CancerCellMap, HPRD, NetPath, PhosphoPoint, SPIKE, Wang; PMID 14743216]
- PPP2CA (Serine/threonine-protein phosphatase 2A catalytic subunit alpha isoform) inhibits [this gene product] [SIGNOR; PMID 20448038]
- TNF (Tumor necrosis factor) acts on [this gene product] [REACH, Wang; PMID 12392720]
- WDR62 (WD repeat-containing protein 62) activates [this gene product] [SIGNOR; PMID 30566428]
- WNK1 (Serine/threonine-protein kinase WNK1) activates [this gene product] [HPRD, NetPath, PhosphoPoint, Wang; PMID 14681216]
- Signalling regulators without a cited paper, each activates [this gene product]: GCK, MAP4K3, MAP4K4, PAK1, PAK2 [Wang]
- Signalling regulators without a cited paper, each inhibits [this gene product]: KSR2 [Wang]
- hsa-miR-212-3p targets the mRNA of [this gene product] [miRTarBase; PMID 32269720]
- Phosphorylation at Ser166 by SGK1 [KEA, SIGNOR, dbPTM; PMID 12392720, 12761204, 18220336, 18691976, 19369195]; PRKACA [HPRD, KEA; PMID 12392720, 18691976, 19651622, 12761204]; SGK2 [KEA; PMID 12392720, 12761204]; SGK3 [KEA; PMID 12392720, 12761204]
- Phosphorylation at Ser197 by PRKACA [HPRD, KEA, PhosphoSite, phosphoELM; PMID 12392720, 18691976, 19651622, 12761204]; SGK1 [HPRD, KEA, PhosphoSite, phosphoELM; PMID 12392720, 12761204]; SGK2 [HPRD, KEA, PhosphoSite, phosphoELM; PMID 12392720, 12761204]; SGK3 [HPRD, KEA, PhosphoSite, phosphoELM; PMID 12392720, 12761204]
- Phosphorylation at Ser337 by SGK1 [KEA, SIGNOR, dbPTM; PMID 12392720, 12761204, 12761205, 18691976, 19369195, 19690332]; PRKACA [HPRD, KEA; PMID 12392720, 18691976, 12761204]; SGK2 [KEA; PMID 12392720, 12761204]; SGK3 [KEA; PMID 12392720, 12761204]
- Phosphorylation at Ser368 by PRKACA [HPRD, KEA, PhosphoSite, phosphoELM; PMID 12392720, 18691976, 12761204]; SGK1 [HPRD, KEA, PhosphoSite, phosphoELM; PMID 12392720, 12761204]; SGK2 [HPRD, KEA, PhosphoSite, phosphoELM; PMID 12392720, 12761204]; SGK3 [HPRD, KEA, PhosphoSite, phosphoELM; PMID 12392720, 12761204]
- Dephosphorylation at Thr516 by PPP2CA [SIGNOR; PMID 20448038]
- Phosphorylation at Thr516 by PPP2CA [SIGNOR; PMID 20448038]
- Dephosphorylation at Ser520 by PPP2CA [SIGNOR; PMID 20448038]
- Phosphorylation at Ser520 by PPP2CA [SIGNOR; PMID 20448038]
- Dephosphorylation at Ser526 by PPP2CA [SIGNOR; PMID 20448038]
- Phosphorylation at Ser526 by PPP2CA [SIGNOR; PMID 20448038]; [this gene product] [HPRD, KEA, SIGNOR; PMID 16407301]
- Phosphorylation at Ser557 by [this gene product] [HPRD, KEA, PhosphoSite; PMID 16407301]
- Binding partners, no direction known: CCM2 [DIP, HINT, IntAct, Wang; PMID 25982527, 27027284, 26235885]; COPS5 [SPIKE; PMID 20936779]; EGFR [HINT, Lit-BM-17; PMID 24658140, 25402006]; VWF [SPIKE; PMID 20936779]

Intercellular roles and location: intracellular, receptor
NetPath pathways: Epidermal growth factor receptor (EGFR); Interleukin-1 (IL-1); Tumor necrosis factor (TNF) alpha
SignaLink pathways: Receptor tyrosine kinase

Target: MAP3K3
Identifier: Q99759
Protein name: Mitogen-activated protein kinase kinase kinase 3